Apoptotic protease-activating factor 1 (APAF1, UniProt O14727)

Organism: Homo sapiens

Function:
Oligomeric Apaf-1 mediates the cytochrome c-dependent autocatalytic activation of pro-caspase-9 (Apaf-3), leading to the activation of caspase-3 and apoptosis. This activation requires ATP. Isoform 6 is less effective in inducing apoptosis.

Regulation:
Apoptosis regulator Bcl-2 inhibits (-) Apoptotic protease-activating factor 1